Reaction: Periplasmic O antigen group O:28ab polysaccharide with a short chain length (15 repeat units) (MNXM1092308) + 4 undecaprenyl diphosphate (MNXM1364680) = 5 Cytoplasmic O antigen group O:28ab repeat unit on undecaprenyl diphosphate carrier (MNXM1094396)
Not balanced or not checked.
Compounds:
- Periplasmic O antigen group O:28ab polysaccharide with a short chain length (15 repeat units) (MNXM1092308; biggM:OA28ab_ST)
- undecaprenyl diphosphate (MNXM1364680; chebi:53042), C55H92O7P2, charge 0, SMILES CC(C)=CCCC(C)=CCCC(C)=CCCC(C)=CCCC(C)=CCCC(C)=CCCC(C)=CCCC(C)=CCCC(C)=CCCC(C)=CCCC(C)=CCOP(=O)(O)OP(=O)(O)O
- Cytoplasmic O antigen group O:28ab repeat unit on undecaprenyl diphosphate carrier (MNXM1094396; biggM:udcpdpgalnac_b1_3_gal3_b1_4_ribf_qui3nac)

The same reaction in each source database:
- BiGG: 4 Undecaprenyl diphosphate + Periplasmic O antigen group O:28ab polysaccharide with a short chain length (15 repeat units) = 5 Cytoplasmic O antigen group O:28ab repeat unit on undecaprenyl diphosphate carrier

Names: O-antigen group O:28ab polymerase yielding a short O antigen length (15 repeat units)

Source identifiers: BiGG OA28abPST
MetaNetX MNXR159882
